Organism: Homo sapiens
Source: HGNC, mainclass

Members (48):
- IGKC, IGKJ1, IGKV1-12, IGKV1-13, IGKV1-16, IGKV1-17, IGKV1-27, IGKV1-33, IGKV1-37, IGKV1-39, IGKV1-5, IGKV1-6, IGKV1-8, IGKV1-9, IGKV1D-12, IGKV1D-13, IGKV1D-16, IGKV1D-17, IGKV1D-33, IGKV1D-37, IGKV1D-39, IGKV1D-42, IGKV1D-43, IGKV1D-8, IGKV2-24, IGKV2-28, IGKV2-29, IGKV2-30, IGKV2-40, IGKV2D-24, IGKV2D-26, IGKV2D-28, IGKV2D-29, IGKV2D-30, IGKV2D-40, IGKV3-11, IGKV3-15, IGKV3-20, IGKV3-7, IGKV3D-11, IGKV3D-15, IGKV3D-20, IGKV3D-7, IGKV4-1, IGKV5-2, IGKV6-21, IGKV6D-21, IGKV6D-41

Category: Immunoglobulin kappa locus at 2p11.2